Transport, Outer Membrane Porin in Escherichia coli UMN026 (part 2 of 2)
Subsystem of iECUMN_1333, a genome-scale metabolic model of Escherichia coli UMN026. It holds 271 reactions and 6 genes.

135. Dihydroxyacetone transport via diffusion (extracellular to periplasm)
   Dihydroxyacetone [extracellular space] <-> Dihydroxyacetone [periplasm]
   Genes: phoE or ompF or ompN or ompC
   MetaNetX MNXR97367

136. L-glutamate transport via diffusion (extracellular to periplasm)
   L-Glutamate [extracellular space] <-> L-Glutamate [periplasm]
   Genes: phoE or ompF or ompN or ompC
   MetaNetX MNXR100301

137. Glyceraldehyde transport via diffusion (extracellular to periplasm)
   D-Glyceraldehyde [extracellular space] <-> D-Glyceraldehyde [periplasm]
   Genes: phoE or ompF or ompN or ompC
   MetaNetX MNXR100311

138. Glycine transport via diffusion (extracellular to periplasm)
   Glycine [extracellular space] <-> Glycine [periplasm]
   Genes: phoE or ompF or ompN or ompC
   MetaNetX MNXR100371

139. Guanosine transport via diffusion (extracellular to periplasm)
   Guanosine [extracellular space] <-> Guanosine [periplasm]
   Genes: phoE or ompF or ompN or ompC
   MetaNetX MNXR100433

140. GMP transport via diffusion (extracellular to periplasm)
   GMP [extracellular space] <-> GMP [periplasm]
   Genes: ompN or ompC or phoE or ompF
   MetaNetX MNXR100386

141. Glutathione (ox) transport via diffusion (extracellular to periplasm)
   Oxidized glutathione [extracellular space] <-> Oxidized glutathione [periplasm]
   Genes: phoE or ompF or ompN or ompC
   MetaNetX MNXR100443

142. Glutathione transport via diffusion (extracellular to periplasm)
   Reduced glutathione [extracellular space] <-> Reduced glutathione [periplasm]
   Genes: phoE or ompF or ompN or ompC
   MetaNetX MNXR100449

143. GTP transport via diffusion (extracellular to periplasm)
   GTP [extracellular space] <-> GTP [periplasm]
   Genes: phoE or ompF or ompN or ompC
   MetaNetX MNXR100462

144. Hydrogen peroxide transport via diffusion (external)
   Hydrogen peroxide [extracellular space] <-> Hydrogen peroxide [periplasm]
   Genes: phoE or ompF or ompN or ompC
   MetaNetX MNXR98640

145. H2O transport via diffusion (extracellular to periplasm)
   H2O [extracellular space] <-> H2O [periplasm]
   Genes: ompA or ompL or ompC or phoE or ompN or ompF (can also be spontaneous)
   Rhea 29668, 29669; MetaNetX MNXR98641

146. Mercury (Hg+2) transport via diffusion (extracellular to periplasm)
   Mercury charged 2 [extracellular space] <-> Mercury charged 2 [periplasm]
   Genes: phoE or ompF or ompN or ompC
   Rhea 32815, 32817; MetaNetX MNXR100625

147. H2s transport via diffusion (extracellular to periplasm)
   Hydrogen sulfide [extracellular space] <-> Hydrogen sulfide [periplasm]
   Genes: phoE or ompF or ompN or ompC
   MetaNetX MNXR100494

148. Hydrogen transport via diffusion (extracellular to periplasm)
   Hydrogen [extracellular space] <-> Hydrogen [periplasm]
   Genes: phoE or ompF or ompN or ompC
   MetaNetX MNXR100495

149. L-histidine transport via diffusion (extracellular to periplasm)
   L-Histidine [extracellular space] <-> L-Histidine [periplasm]
   Genes: phoE or ompF or ompN or ompC
   MetaNetX MNXR100649

150. L-homoserine transport via diffusion (extracellular to periplasm)
   L-Homoserine [extracellular space] <-> L-Homoserine [periplasm]
   Genes: phoE or ompF or ompN or ompC
   MetaNetX MNXR100678

151. 3-hydroxycinnamic acid transport via diffusion (extracellular to periplasm)
   3-hydroxycinnamic acid [extracellular space] <-> 3-hydroxycinnamic acid [periplasm]
   Genes: phoE or ompF or ompN or ompC
   MetaNetX MNXR100571

152. 3-(3-hydroxyphenyl)propionate transport via diffusion (extracellular to periplasm)
   3-(3-hydroxy-phenyl)propionate [extracellular space] <-> 3-(3-hydroxy-phenyl)propionate [periplasm]
   Genes: ompF or ompN or ompC or phoE
   MetaNetX MNXR100697

153. Hexanoate transport via diffusion (extracellular to periplasm)
   Hexanoate (n-C6:0) [extracellular space] <-> Hexanoate (n-C6:0) [periplasm]
   Genes: ompC or phoE or ompF or ompN
   MetaNetX MNXR100750

154. Hypoxanthine transport via diffusion (extracellular to periplasm)
   Hypoxanthine [extracellular space] <-> Hypoxanthine [periplasm]
   Genes: phoE or ompF or ompN or ompC
   MetaNetX MNXR100749

155. L-idonate transport via diffusion (extracellular to periplasm)
   L-Idonate [extracellular space] <-> L-Idonate [periplasm]
   Genes: phoE or ompF or ompN or ompC
   MetaNetX MNXR100804

156. Proton transport via diffusion (extracellular to periplasm)
   H+ [extracellular space] <-> H+ [periplasm]
   Genes: ompF or ompN or ompC or phoE
   Rhea 34980, 34981; MetaNetX MNXR100765

157. L-isoleucine transport via diffusion (extracellular to periplasm)
   L-Isoleucine [extracellular space] <-> L-Isoleucine [periplasm]
   Genes: phoE or ompF or ompN or ompC
   MetaNetX MNXR100824

158. IMP transport via diffusion (extracellular to periplasm)
   IMP [extracellular space] <-> IMP [periplasm]
   Genes: phoE or ompF or ompN or ompC
   MetaNetX MNXR100831

159. L-lactate transport via diffusion (extracellular to periplasm)
   L-Lactate [extracellular space] <-> L-Lactate [periplasm]
   Genes: ompF or ompN or ompC or phoE
   Rhea 34989, 34988; MetaNetX MNXR100999

160. Indole transport via diffusion (extracellular to periplasm)
   Indole [extracellular space] <-> Indole [periplasm]
   Genes: phoE or ompF or ompN or ompC
   MetaNetX MNXR100836

161. Inositol transport via diffusion (extracellular to periplasm)
   Myo-Inositol [extracellular space] <-> Myo-Inositol [periplasm]
   Genes: phoE or ompF or ompN or ompC
   Rhea 32867, 32869; MetaNetX MNXR100848

162. L-alanyl-D-glutamate transport via diffusion (extracellular to periplasm)
   L-alanine-D-glutamate [extracellular space] <-> L-alanine-D-glutamate [periplasm]
   Genes: ompC or ompN or phoE or ompF
   Rhea 35127, 35128; MetaNetX MNXR101003

163. L-alanyl-L-glutamate transport via diffusion (extracellular to periplasm)
   L-alanine-L-glutamate [extracellular space] <-> L-alanine-L-glutamate [periplasm]
   Genes: ompC or ompN or phoE or ompF
   Rhea 35136, 35137; MetaNetX MNXR101005

164. Isethionate transport via diffusion (extracellular to periplasm)
   Isethionic acid [extracellular space] <-> Isethionic acid [periplasm]
   Genes: phoE or ompF or ompN or ompC
   MetaNetX MNXR100881

165. Lactose transport via diffusion (extracellular to periplasm)
   Lactose [extracellular space] <-> Lactose [periplasm]
   Genes: phoE or ompF or ompN or ompC
   MetaNetX MNXR101027

166. L-leucine transport via diffusion (extracellular to periplasm)
   L-Leucine [extracellular space] <-> L-Leucine [periplasm]
   Genes: phoE or ompF or ompN or ompC
   MetaNetX MNXR101057

167. Potassium transport via diffusion (extracellular to periplasm)
   Potassium [extracellular space] <-> Potassium [periplasm]
   Genes: phoE or ompF or ompN or ompC
   Rhea 29463, 29464; MetaNetX MNXR100950

168. Lipoate transport via diffusion (extracellular to periplasm)
   Lipoate [extracellular space] <-> Lipoate [periplasm]
   Genes: ompN or ompC or ompF or phoE
   Rhea 29755, 29758; MetaNetX MNXR101092

169. Malate transport via diffusion (extracellular to periplasm)
   L-Malate [extracellular space] <-> L-Malate [periplasm]
   Genes: phoE or ompF or ompN or ompC
   MetaNetX MNXR101367

170. D-methionine transport via diffusion (extracellular to periplasm)
   D-Methionine [extracellular space] <-> D-Methionine [periplasm]
   Genes: phoE or ompF or ompN or ompC
   Rhea 34913, 34912; MetaNetX MNXR101473

171. Mannose 6-phosphate transport via diffusion (extracellular to periplasm)
   D-Mannose 6-phosphate [extracellular space] <-> D-Mannose 6-phosphate [periplasm]
   Genes: phoE or ompF or ompN or ompC
   MetaNetX MNXR101385

172. 2-O-alpha-mannosyl-D-glycerate transport via diffusion (extracellular to periplasm)
   2(alpha-D-Mannosyl)-D-glycerate [extracellular space] <-> 2(alpha-D-Mannosyl)-D-glycerate [periplasm]
   Genes: phoE or ompF or ompN or ompC
   MetaNetX MNXR101395

173. D-mannose transport via diffusion (extracellular to periplasm)
   D-Mannose [extracellular space] <-> D-Mannose [periplasm]
   Genes: phoE or ompF or ompN or ompC
   MetaNetX MNXR101402

174. L-lysine transport via diffusion (extracellular to periplasm)
   L-Lysine [extracellular space] <-> L-Lysine [periplasm]
   Genes: phoE or ompF or ompN or ompC
   MetaNetX MNXR101269

175. L-Lyxose transport via diffusion (extracellular to periplasm)
   L-Lyxose [extracellular space] <-> L-Lyxose [periplasm]
   Genes: phoE or ompF or ompN or ompC
   MetaNetX MNXR101272

176. D-Malate transport via diffusion (extracellular to periplasm)
   D-Malate [extracellular space] <-> D-Malate [periplasm]
   Genes: ompC or ompN or phoE or ompF
   MetaNetX MNXR101341

177. Molybdate transport via diffusion (extracellular to periplasm)
   Molybdate [extracellular space] <-> Molybdate [periplasm]
   Genes: phoE or ompF or ompN or ompC
   Rhea 34909, 34907; MetaNetX MNXR101690

178. Melibiose transport via diffusion (extracellular to periplasm)
   Melibiose [extracellular space] <-> Melibiose [periplasm]
   Genes: phoE or ompF or ompN or ompC
   MetaNetX MNXR138589

179. Methanol transport via diffusion (extracellular to periplasm)
   Methanol [extracellular space] <-> Methanol [periplasm]
   Genes: ompN or ompF or ompC or phoE
   Rhea 34873, 34872; MetaNetX MNXR101464

180. Sodium transport via diffusion (extracellular to periplasm)
   Sodium [extracellular space] <-> Sodium [periplasm]
   Genes: phoE or ompF or ompN or ompC
   Rhea 34963, 34966; MetaNetX MNXR101804

181. Methanesulfonate transport via diffusion (extracellular to periplasm)
   Methanesulfonate [extracellular space] <-> Methanesulfonate [periplasm]
   Genes: phoE or ompF or ompN or ompC
   MetaNetX MNXR101742

182. L-methionine S-oxide diffusion (extracellular)
   L-Methionine Sulfoxide [extracellular space] <-> L-Methionine Sulfoxide [periplasm]
   Genes: phoE or ompF or ompN or ompC
   MetaNetX MNXR101483

183. Ammonia transport via diffusion (extracellular to periplasm)
   Ammonium [extracellular space] <-> Ammonium [periplasm]
   Genes: phoE or ompF or ompN or ompC
   Rhea 28749, 28748; MetaNetX MNXR101950

184. Nitrious oxide transport via diffusion (extracellular to periplasm)
   Nitrous oxide [extracellular space] <-> Nitrous oxide [periplasm]
   Genes: phoE or ompF or ompN or ompC
   MetaNetX MNXR101797

185. Nicotinic acid transport via diffusion (extracellular to periplasm)
   Nicotinate [extracellular space] <-> Nicotinate [periplasm]
   Genes: phoE or ompF or ompN or ompC
   MetaNetX MNXR101808

186. Nickel transport via diffusion (extracellular to periplasm)
   Nickel [extracellular space] <-> Nickel [periplasm]
   Genes: phoE or ompF or ompN or ompC
   Rhea 29833, 29831; MetaNetX MNXR101958

187. NMN transport via diffusion (extracellular to periplasm)
   NMN [extracellular space] <-> NMN [periplasm]
   Genes: phoE or ompF or ompN or ompC
   Rhea 28485, 28483; MetaNetX MNXR101972

188. Nitrite transport via diffusion (extracellular to periplasm)
   Nitrite [extracellular space] <-> Nitrite [periplasm]
   Genes: phoE or ompF or ompN or ompC
   Rhea 28983, 28986; MetaNetX MNXR101912

189. L-methionine R-oxide diffusion (extracellular)
   L-methionine-R-sulfoxide [extracellular space] <-> L-methionine-R-sulfoxide [periplasm]
   Genes: phoE or ompF or ompN or ompC
   MetaNetX MNXR138593

190. Nitrate transport via diffusion (extracellular to periplasm)
   Nitrate [extracellular space] <-> Nitrate [periplasm]
   Genes: ompN or phoE or ompF or ompC
   Rhea 34924, 34926; MetaNetX MNXR101992

191. Nitric oxide transport via diffusion (extracellular to periplasm)
   Nitric oxide [extracellular space] <-> Nitric oxide [periplasm]
   Genes: phoE or ompF or ompN or ompC
   MetaNetX MNXR101998

192. L-methionine transport via diffusion (extracellular to periplasm)
   L-Methionine [extracellular space] <-> L-Methionine [periplasm]
   Genes: phoE or ompF or ompN or ompC
   MetaNetX MNXR101493

193. Ornithine transport via diffusion (extracellular to periplasm)
   Ornithine [extracellular space] <-> Ornithine [periplasm]
   Genes: phoE or ompF or ompN or ompC
   MetaNetX MNXR102223

194. Orotate transport via diffusion (extracellular to periplasm)
   Orotate [extracellular space] <-> Orotate [periplasm]
   Genes: ompC or ompN or ompF or phoE
   MetaNetX MNXR102230

195. Superoxide anion transport via diffusion (extracellular to periplasm)
   Superoxide anion [extracellular space] <-> Superoxide anion [periplasm]
   Genes: ompN or ompC or phoE or ompF
   MetaNetX MNXR102089

196. Oxygen transport via diffusion (extracellular to periplasm)
   O2 [extracellular space] <-> O2 [periplasm]
   Genes: phoE or ompF or ompN or ompC
   MetaNetX MNXR102090

197. Magnesium (Mg+2) transport via diffusion (extracellular to periplasm)
   Magnesium [extracellular space] <-> Magnesium [periplasm]
   Genes: phoE or ompF or ompN or ompC
   Rhea 29827, 29828; MetaNetX MNXR101507

198. Phenethylacetaldehyde transport via diffusion (extracellular to periplasm)
   Phenylacetaldehyde [extracellular space] <-> Phenylacetaldehyde [periplasm]
   Genes: phoE or ompF or ompN or ompC
   MetaNetX MNXR102312

199. Octanoate transport via diffusion (extracellular to periplasm)
   Octanoate (n-C8:0) [extracellular space] <-> Octanoate (n-C8:0) [periplasm]
   Genes: phoE or ompF or ompN or ompC
   Rhea 29761, 29762; MetaNetX MNXR99126

200. Phenethylamine transport via diffusion (extracellular to periplasm)
   Phenethylamine [extracellular space] <-> Phenethylamine [periplasm]
   Genes: phoE or ompF or ompN or ompC
   Rhea 29745, 29744; MetaNetX MNXR102462

201. L-phenylalanine transport via diffusion (extracellular to periplasm)
   L-Phenylalanine [extracellular space] <-> L-Phenylalanine [periplasm]
   Genes: phoE or ompF or ompN or ompC
   Rhea 27952, 27951; MetaNetX MNXR102637

202. Minocycline transport via diffusion (extracellular to periplasm)
   Minocycline [extracellular space] <-> Minocycline [periplasm]
   Genes: ompN or ompC or ompF or phoE
   Rhea 35168, 35167; MetaNetX MNXR101582

203. Phosphate transport via diffusion (extracellular to periplasm)
   Phosphate [extracellular space] <-> Phosphate [periplasm]
   Genes: phoE or ompF or ompN or ompC
   Rhea 32824, 32826; MetaNetX MNXR102871

204. Propanal transport via diffusion (extracellular to periplasm)
   Propanal [extracellular space] <-> Propanal [periplasm]
   Genes: phoE or ompF or ompN or ompC
   MetaNetX MNXR103071

205. Propionate transport via diffusion
   Propionate (n-C3:0) [extracellular space] <-> Propionate (n-C3:0) [periplasm]
   Genes: ompN or ompF or ompC or phoE
   MetaNetX MNXR103094

206. Pantothenate transport via diffusion (extracellular to periplasm)
   (R)-Pantothenate [extracellular space] <-> (R)-Pantothenate [periplasm]
   Genes: phoE or ompF or ompN or ompC
   Rhea 34978, 34975; MetaNetX MNXR103051

207. Phospho-L-serine transport via diffusion (extracellular to periplasm)
   O-Phospho-L-serine [extracellular space] <-> O-Phospho-L-serine [periplasm]
   Genes: phoE or ompF or ompN or ompC
   MetaNetX MNXR103246

208. 3-phenylpropionate transport via diffusion (extracellular to periplasm)
   Phenylpropanoate [extracellular space] <-> Phenylpropanoate [periplasm]
   Genes: phoE or ompF or ompN or ompC
   Rhea 29748, 29750; MetaNetX MNXR103136

209. Phosphonate transport via diffusion (extracellular to periplasm)
   Phosphonate [extracellular space] <-> Phosphonate [periplasm]
   Genes: phoE or ompF or ompN or ompC
   MetaNetX MNXR103151

210. L-Prolinylglycine transport via diffusion (extracellular to periplasm)
   L-Prolinylglycine [extracellular space] <-> L-Prolinylglycine [periplasm]
   Genes: phoE or ompF or ompN or ompC
   MetaNetX MNXR103191

211. Putrescine transport via diffusion (extracellular to periplasm)
   Putrescine [extracellular space] <-> Putrescine [periplasm]
   Genes: phoE or ompF or ompN or ompC
   MetaNetX MNXR103339

212. L-proline transport via diffusion (extracellular to periplasm)
   L-Proline [extracellular space] <-> L-Proline [periplasm]
   Genes: ompN or ompC or phoE or ompF
   MetaNetX MNXR103213

213. Psicoselysine transporter via diffusion (extracellular)
   Psicoselysine [extracellular space] <-> Psicoselysine [periplasm]
   Genes: ompC or ompN or phoE or ompF
   Rhea 28450, 28453; MetaNetX MNXR103228

214. Pyridoxamine transport via diffusion (extracellular)
   Pyridoxamine [extracellular space] <-> Pyridoxamine [periplasm]
   Genes: ompC or ompF or ompN or phoE
   Rhea 28468, 28467; MetaNetX MNXR103358

215. Pyridoxine transport via diffusion (extracellular)
   Pyridoxine [extracellular space] <-> Pyridoxine [periplasm]
   Genes: ompC or ompF or ompN or phoE
   Rhea 28472, 28470; MetaNetX MNXR103364

216. Pyridoxal transport via diffusion (extracellular)
   Pyridoxal [extracellular space] <-> Pyridoxal [periplasm]
   Genes: ompC or ompF or ompN or phoE
   Rhea 28462, 28465; MetaNetX MNXR103370

217. Ribose transport via diffusion (extracellular to periplasm)
   D-Ribose [extracellular space] <-> D-Ribose [periplasm]
   Genes: phoE or ompF or ompN or ompC
   MetaNetX MNXR104036

218. L-rhamnose transport via diffusion (extracellular to periplasm)
   L-Rhamnose [extracellular space] <-> L-Rhamnose [periplasm]
   Genes: ompC or phoE or ompF or ompN
   Rhea 34995, 34998; MetaNetX MNXR104042

219. Pyruvate transport via diffusion (extracellular to periplasm)
   Pyruvate [extracellular space] <-> Pyruvate [periplasm]
   Genes: phoE or ompF or ompN or ompC
   MetaNetX MNXR103384

220. Quinate transport via diffusion (extracellular to periplasm)
   Quinate [extracellular space] <-> Quinate [periplasm]
   Genes: ompC or ompN or phoE or ompF
   Rhea 35197, 35195; MetaNetX MNXR103397

221. Ribose 5-phosphate transport via diffusion (extracellular to periplasm)
   Alpha-D-Ribose 5-phosphate [extracellular space] <-> Alpha-D-Ribose 5-phosphate [periplasm]
   Genes: phoE or ompF or ompN or ompC
   MetaNetX MNXR103411

222. Spermidine transport via diffusion (extracellular to periplasm)
   Spermidine [extracellular space] <-> Spermidine [periplasm]
   Genes: phoE or ompF or ompN or ompC
   Rhea 35040, 35039; MetaNetX MNXR104495

223. D-sorbitol transport via diffusion (extracellular to periplasm)
   D-Sorbitol [extracellular space] <-> D-Sorbitol [periplasm]
   Genes: phoE or ompF or ompN or ompC
   MetaNetX MNXR104288

224. Selenate transport via diffusion (extracellular to periplasm)
   Selenate [extracellular space] <-> Selenate [periplasm]
   Genes: ompN or ompF or ompC or phoE
   Rhea 34889, 34887; MetaNetX MNXR104327

225. Succinate transport via diffusion (extracellular to periplasm)
   Succinate [extracellular space] <-> Succinate [periplasm]
   Genes: phoE or ompF or ompN or ompC
   MetaNetX MNXR104619

226. Sucrose transport transport via diffusion (extracellular to periplasm)
   Sucrose [extracellular space] <-> Sucrose [periplasm]
   Genes: phoE or ompF or ompN or ompC
   MetaNetX MNXR104641

227. Sulfoaceate transport via diffusion (extracellular to periplasm)
   Sulfoacetate [extracellular space] <-> Sulfoacetate [periplasm]
   Genes: ompN or ompC or phoE or ompF
   MetaNetX MNXR104646

228. L-serine transport via diffusion (extracellular to periplasm)
   L-Serine [extracellular space] <-> L-Serine [periplasm]
   Genes: phoE or ompF or ompN or ompC
   Rhea 35033, 35034; MetaNetX MNXR104354

229. D-tartrate transport via diffusion (extracellular to periplasm)
   D-tartrate [extracellular space] <-> D-tartrate [periplasm]
   Genes: ompN or ompC or phoE or ompF
   Rhea 35199, 35200; MetaNetX MNXR104722

230. Tartrate transport via diffusion (extracellular to periplasm)
   L-tartrate [extracellular space] <-> L-tartrate [periplasm]
   Genes: phoE or ompF or ompN or ompC
   MetaNetX MNXR104724

231. Shikimate transport via diffusion (extracellular to periplasm)
   Shikimate [extracellular space] <-> Shikimate [periplasm]
   Genes: phoE or ompF or ompN or ompC
   MetaNetX MNXR104394

232. Selenite transport via diffusion (extracellular to periplasm)
   Selenite [extracellular space] <-> Selenite [periplasm]
   Genes: ompN or ompF or ompC or phoE
   Rhea 34894, 34891; MetaNetX MNXR104325

233. Taurine transport via diffusion (extracellular to periplasm)
   Taurine [extracellular space] <-> Taurine [periplasm]
   Genes: phoE or ompF or ompN or ompC
   MetaNetX MNXR104733

234. Thiocyanate transport via diffusion (extracellular to periplasm)
   Thiocyanate [extracellular space] <-> Thiocyanate [periplasm]
   Genes: phoE or ompF or ompN or ompC
   MetaNetX MNXR104749

235. SO2 transport via diffusion (extracellular to periplasm)
   Sulfur dioxide [extracellular space] <-> Sulfur dioxide [periplasm]
   Genes: phoE or ompF or ompN or ompC
   MetaNetX MNXR104456

236. Sulfite transport via diffusion (extracellular to periplasm)
   Sulfite [extracellular space] <-> Sulfite [periplasm]
   Genes: phoE or ompF or ompN or ompC
   MetaNetX MNXR104460

237. Sulfate transport via diffusion (extracellular to periplasm)
   Sulfate [extracellular space] <-> Sulfate [periplasm]
   Genes: phoE or ompF or ompN or ompC
   Rhea 34983, 34984; MetaNetX MNXR104469

238. Thymidine transport via diffusion (extracellular to periplasm)
   Thymidine [extracellular space] <-> Thymidine [periplasm]
   Genes: phoE or ompF or ompN or ompC
   MetaNetX MNXR104821

239. Thiamine transport via diffusion (extracellular to periplasm)
   Thiamin [extracellular space] <-> Thiamin [periplasm]
   Genes: phoE or ompF or ompN or ompC
   MetaNetX MNXR131128

240. Thiosulfate transport via diffusion (extracellular to periplasm)
   Thiosulfate [extracellular space] <-> Thiosulfate [periplasm]
   Genes: phoE or ompF or ompN or ompC
   Rhea 32808, 32810; MetaNetX MNXR104966

241. Tetracycline transport via diffusion (extracellular to periplasm)
   Tetracycline [extracellular space] <-> Tetracycline [periplasm]
   Genes: ompN or ompC or ompF or phoE
   Rhea 35242, 35240; MetaNetX MNXR104976

242. Phospho-L-threonine transport via diffusion (extracellular to periplasm)
   L-Threonine O-3-phosphate [extracellular space] <-> L-Threonine O-3-phosphate [periplasm]
   Genes: phoE or ompF or ompN or ompC
   MetaNetX MNXR104845

243. Tungstate transport via diffusion (extracellular to periplasm)
   Tungstate [extracellular space] <-> Tungstate [periplasm]
   Genes: ompC or ompN or phoE or ompF
   Rhea 32842, 32841; MetaNetX MNXR104979

244. Tyramine transport via diffusion (extracellular to periplasm)
   Tyramine [extracellular space] <-> Tyramine [periplasm]
   Genes: phoE or ompF or ompN or ompC
   MetaNetX MNXR104985

245. Phopho-L-tyrosine transport via diffusion (extracellular to periplasm)
   Phosphotyrosine [extracellular space] <-> Phosphotyrosine [periplasm]
   Genes: ompC or phoE or ompF or ompN
   MetaNetX MNXR104999

246. S-methyl-L-methionine transport via diffusion (extracellular to periplasm)
   S-Methyl-L-methionine [extracellular space] <-> S-Methyl-L-methionine [periplasm]
   Genes: phoE or ompF or ompN or ompC
   MetaNetX MNXR101659

247. L-threonine transport via diffusion (extracellular to periplasm)
   L-Threonine [extracellular space] <-> L-Threonine [periplasm]
   Genes: phoE or ompF or ompN or ompC
   Rhea 35022, 35020; MetaNetX MNXR104852

248. Thymine transport via diffusion (extracellular to periplasm)
   Thymine [extracellular space] <-> Thymine [periplasm]
   Genes: ompF or ompN or ompC or phoE
   MetaNetX MNXR104853

249. L-tyrosine transport via diffusion (extracellular to periplasm)
   L-Tyrosine [extracellular space] <-> L-Tyrosine [periplasm]
   Genes: phoE or ompF or ompN or ompC
   MetaNetX MNXR105002

250. UDP-N-acetyl-D-glucosamine transport via diffusion (extracellular to periplasm)
   UDP-N-acetyl-D-glucosamine [extracellular space] <-> UDP-N-acetyl-D-glucosamine [periplasm]
   Genes: phoE or ompF or ompN or ompC
   MetaNetX MNXR105021

251. Trimethylamine N-oxide transport via diffusion (extracellular to periplasm)
   Trimethylamine N-oxide [extracellular space] <-> Trimethylamine N-oxide [periplasm]
   Genes: phoE or ompF or ompN or ompC
   MetaNetX MNXR104882

252. Trimethylamine transport via diffusion (extracellular to periplasm)
   Trimethylamine [extracellular space] <-> Trimethylamine [periplasm]
   Genes: phoE or ompF or ompN or ompC
   MetaNetX MNXR104884

253. UDP-N-acetyl-D-galactosamine transport via diffusion (extracellular to periplasm)
   UDP-N-acetyl-D-galactosamine [extracellular space] <-> UDP-N-acetyl-D-galactosamine [periplasm]
   Genes: phoE or ompF or ompN or ompC
   MetaNetX MNXR105046

254. Trehalose transport via diffusion (extracellular to periplasm)
   Trehalose [extracellular space] <-> Trehalose [periplasm]
   Genes: phoE or ompF or ompN or ompC
   Rhea 17631, 17632; MetaNetX MNXR104933

255. UDPgalactose transport via diffusion (extracellular to periplasm)
   UDPgalactose [extracellular space] <-> UDPgalactose [periplasm]
   Genes: phoE or ompF or ompN or ompC
   MetaNetX MNXR105061

256. UDP-D-glucuronate transport via diffusion (extracellular to periplasm)
   UDP-D-glucuronate [extracellular space] <-> UDP-D-glucuronate [periplasm]
   Genes: phoE or ompF or ompN or ompC
   MetaNetX MNXR105066

257. UDPglucose transport via diffusion (extracellular to periplasm)
   UDPglucose [extracellular space] <-> UDPglucose [periplasm]
   Genes: phoE or ompF or ompN or ompC
   MetaNetX MNXR143086

258. L-tryptophan transport via diffusion (extracellular to periplasm)
   L-Tryptophan [extracellular space] <-> L-Tryptophan [periplasm]
   Genes: phoE or ompF or ompN or ompC
   MetaNetX MNXR104949

259. Zinc (Zn+2) transport via diffusion (extracellular to periplasm)
   Zinc [extracellular space] <-> Zinc [periplasm]
   Genes: phoE or ompF or ompN or ompC
   Rhea 29353, 29351; MetaNetX MNXR105280

260. UMP transport via diffusion (extracellular to periplasm)
   UMP [extracellular space] <-> UMP [periplasm]
   Genes: ompF or ompN or ompC or phoE
   Rhea 27927, 27929; MetaNetX MNXR105127

261. Mannitol transport via diffusion (extracellular to periplasm)
   D-Mannitol [extracellular space] <-> D-Mannitol [periplasm]
   Genes: phoE or ompF or ompN or ompC
   MetaNetX MNXR101678

262. Uracil transport via diffusion (extracellular to periplasm)
   Uracil [extracellular space] <-> Uracil [periplasm]
   Genes: phoE or ompF or ompN or ompC
   Rhea 27320, 28622; MetaNetX MNXR105147

263. Manganese (Mn+2) transport via diffusion (extracellular to periplasm)
   Manganese [extracellular space] <-> Manganese [periplasm]
   Genes: phoE or ompF or ompN or ompC
   Rhea 28702, 28699; MetaNetX MNXR101670

264. Urea transport via diffusion (extracellular to periplasm)
   Urea [extracellular space] <-> Urea [periplasm]
   Genes: phoE or ompF or ompN or ompC
   Rhea 32802, 32799; MetaNetX MNXR105156

265. L-valine transport via diffusion (extracellular to periplasm)
   L-Valine [extracellular space] <-> L-Valine [periplasm]
   Genes: phoE or ompF or ompN or ompC
   Rhea 29706, 29703; MetaNetX MNXR105190

266. Xanthine transport via diffusion (extracellular to periplasm)
   Xanthine [extracellular space] <-> Xanthine [periplasm]
   Genes: phoE or ompF or ompN or ompC
   MetaNetX MNXR105226

267. XMP transport via diffusion (extracellular to periplasm)
   Xanthosine 5'-phosphate [extracellular space] <-> Xanthosine 5'-phosphate [periplasm]
   Genes: phoE or ompF or ompN or ompC
   MetaNetX MNXR105231

268. Xanthosine transport via diffusion (extracellular to periplasm)
   Xanthosine [extracellular space] <-> Xanthosine [periplasm]
   Genes: phoE or ompF or ompN or ompC
   MetaNetX MNXR105247

269. L-xylulose transport via diffusion (extracellular to periplasm)
   L-Xylulose [extracellular space] <-> L-Xylulose [periplasm]
   Genes: phoE or ompF or ompN or ompC
   MetaNetX MNXR138931

270. D-xylose transport via diffusion (extracellular to periplasm)
   D-Xylose [extracellular space] <-> D-Xylose [periplasm]
   Genes: phoE or ompF or ompN or ompC
   MetaNetX MNXR105270

271. D-arabinose transport via diffusion (extracellular to periplasm)
   D Arabinose [extracellular space] <-> D Arabinose [periplasm]
   Genes: phoE or ompF or ompN or ompC
   MetaNetX MNXR95912